dom34
Schizosaccharomyces pombe, Gene Ontology annotations (PomBase)

Regulator gene: SPCC18B5.06, translation release factor eRF1 family protein

Targets (1):
- hbs1 (SPBC25B2.01), translation release factor complex GTPase subunit: target of GTPase regulator activity, direct assay, during or as part of cytoplasmic translational termination, PMID 20890290
